Purine (cpd00360) in ModelSEED biochemistry

formula C5H4N4, charge 0, mass 120.0; SMILES c1ncc2[nH]cnc2n1; InChIKey KDCGOANMDULRCW-UHFFFAOYSA-N

Synonyms: Purine base

KEGG C15587; MetaCyc PURINE; BiGG purine

Formed in:
- H2O + Nebularine <=> D-Ribose + Purine (rxn01683, EC 3.2.2.1)
- Phosphate + Nebularine <=> Purine + Ribose 1-phosphate (rxn01684, EC 2.4.2.1)
- H+ [outside] + Purine [third compartment] <=> H+ [inside] + Purine [inside] (rxn12429)
- H2O + Nebularine <=> Purine + beta-D-Ribofuranose (rxn15319, EC 3.2.2.1)
- H+ [outside] + Purine [outside] <=> H+ [inside] + Purine [inside] (rxn27354)
- Purine [outside] <=> Purine [inside] (rxn29344)
- Phosphate + Purine deoxyribonucleoside <=> Purine + deoxyribose-1-phosphate (rxn40100)
Consumed in:
- H2O + Purine => 3 H+ + 8-hydroxypurine (rxn25126)
- H2O + Purine => 2 H+ + HYXN (rxn25128)
- Purine => 8-hydroxypurine (rxn30970)
- H2O + Purine + Acceptor <=> HYXN + Donor-H2 (rxn42719)
- H2O + Purine + Acceptor <=> 8-hydroxypurine + Donor-H2 (rxn47853)
- H2O + NAD + Purine <=> NADH + 2 H+ + 8-hydroxypurine (rxn60451)